3-aminobutanoic acid (cpd11599) in ModelSEED biochemistry

formula C4H9NO2, charge 0, mass 103.0; SMILES CC([NH3+])CC(=O)[O-]; InChIKey OQEBBZSWEGYTPG-UHFFFAOYSA-N

Synonyms: 3-aminobutanoate; 3-aminobutyric acid; 3-ammoniobutanoate; 3-ammoniobutyrate; 3-azaniumylbutanoate; DL-3-aminobutyrate; DL-3-aminobutyric acid; DL-beta-amino-n-butyric acid

MetaCyc CPD-4748; ChEBI 150018

Formed in:
- H+ [outside] + 3-aminobutanoic acid [outside] <=> H+ [inside] + 3-aminobutanoic acid [inside] (rxn05475)
Consumed in:
- Pyruvate + 3-aminobutanoic acid <=> L-Alanine + Acetoacetate (rxn55654)